NCKAP5-AS2 (Homo sapiens): relations recorded in Comparative Toxicogenomics Database

NCKAP5-AS2 is affected by aristolochic acid A [PMID 33212167].